Caption: PIGR signaling pathway in cancer. Mechanistically, PIGR binds to dimerized IgA and IgM on the basolateral surface of gut epithelial cells, followed by the endocytosis of IgA into vesicles. PIGR then transports IgA, becoming part of the secreted IgA molecule, which is further transported from the lamina propria across the epithelial barrier to the mucosal lumen. This process enables PIGR to serve as a link between the innate and adaptive immune responses. The expression of PIGR is regulated by immune system mediators such as interferon-gamma (IFNγ) and tumor necrosis factor-alpha (TNFα). Various immune signaling cascades, including Toll-like receptor (TLR) activation and inflammatory cytokine signaling, also directly influence the upregulation of the PIGR gene. NF-κB activation subsequently enhances the transcytosis of PIGR: PIg. PIGR-IgA transcytosis induces transcriptional changes that promote inflammatory pathways in cancer cells, including the upregulation of interferon-gamma receptors, the downregulation of tumor-promoting ephrins, and antagonism of the RAS pathway. This sensitizes tumor cells to cytolytic killing by T cells. Consequently, tumor-dependent antibodies facilitate the destruction of cancer cells through antibody-dependent cellular cytotoxicity (ADCC) and antibody-dependent cellular phagocytosis (ADCP) mechanisms. PIGR: Polymeric immunoglobulin receptor
Paper: Molecular biomarkers involved in the progression of gallbladder inflammatory lesions to invasive cancer: A proteomic approach. Neetu Rawal, et al. Biomol Biomed. 2025 Jan 1;25(1). PMC11647257, SF3
Pathway figure: PIGR signaling pathway in cancer
